Natural products downregulating TGF‐B pathway in treatment of leukemia
Transforming Growth Factor‐β Pathway: Biological Functions and Therapeutic Targets. Reham Hassan Mekky, et al. MedComm (2020). 2025 Jul;6(7). PMC12205216, F2

Natural products downregulating TGF‐β pathway in treatment of leukemia. The schematic illustrates the modulation of TGF‐β signaling by various natural compounds in different forms of leukemia, specifically histiocytic lymphoma (U937), acute myelogenous leukemia (KG‐1), acute promyelocytic leukemia (HL‐60 and NB4‐R2), and chronic myeloid leukemia (K562). Natural compounds such as homoharringtonine (HHT), ginsenoside Rh2 (Rh2), halofuginone (HF), and epigallocatechin‐3‐gallate (EGCG) upregulate TGF‐β signaling pathways, leading to varied effects on cell proliferation, apoptosis, and cell cycle arrest. The canonical pathway involves Smad2/3 phosphorylation, which complexes with Smad4 and translocates to the nucleus to regulate gene expression. The noncanonical pathway involves FOXO3a activation. Key mechanisms include the inhibition of tumor suppressor genes (TSGs) like p15, p21, and p27, and the activation of cell proliferative genes such as c‐myc, CDK4/9, cyclin D1, and CDC25A. The diagram also highlights the resulting cellular outcomes such as increased apoptosis, cell cycle arrest, and reduced cell proliferation. CDC25A, cell division cycle 25A; CDK, cyclin‐dependent kinase; EGCG, epigallocatechin‐3‐gallate; FOXO3a, Forkhead box O3; HHT, homoharringtonine; HF, halofuginone; Rh2, ginsenoside Rh2; Smad, mothers against decapentaplegic homolog; TGF‐β, transforming growth factor‐beta; TSG, tumor suppressor genes

Text mining of the figure suggests these Homo sapiens genes: SMAD3, SMAD2, SMAD4, E2F1, CDK4, CDK9, CCND1, CDC25A
